Pathway: glycolysis
Organism: Arthrobacter sp. (strain FB24)

Class: Carbohydrate degradation

Sub-pathway: pyruvate from D-glyceraldehyde 3-phosphate
Step 2 of 5: Phosphoglycerate kinase, gene pgk (Arth_2088), UniProt A0JWP8, EC 2.7.2.3
  (2R)-3-phosphoglycerate + ATP = (2R)-3-phospho-glyceroyl phosphate + ADP [RHEA:14801]
  Location: Cytoplasm
  Evidence for the pathway: by sequence model
Step 3 of 5: 2,3-bisphosphoglycerate-dependent phosphoglycerate mutase, gene gpmA (Arth_0721), UniProt A0JSU9, EC 5.4.2.11
  (2R)-2-phosphoglycerate = (2R)-3-phosphoglycerate [RHEA:15901]
  Function: Catalyzes the interconversion of 2-phosphoglycerate and 3-phosphoglycerate.
  Evidence for the pathway: by sequence model
Step 4 of 5: Enolase, gene eno (Arth_1147), UniProt A0JU21, EC 4.2.1.11
  (2R)-2-phosphoglycerate = phosphoenolpyruvate + H2O [RHEA:10164]
  Cofactors: Mg(2+)
  Location: Cytoplasm. Secreted. Cell surface
  Evidence for the pathway: by sequence model
